One subsystem of OptFlux repository model iCyn731, a genome-scale metabolic model of an organism that the file does not name: 1 reaction and 1 gene.
The model file names no subsystems; reactions are grouped by the subsystem or pathway that their identifiers have in BiGG, VMH, KEGG or MetaCyc, so a group may be only a fragment of its pathway.

1. rxn03874, EC 4.2.1.17
   H2O + Crotonyl-CoA ⇌ 3-Hydroxybutanoyl-CoA  (cytosol)
   Genes: Cyan7425_3065

Subsystem: unsaturated, even numbered fatty acid beta-oxidation